Organism: Homo sapiens
Category: Metabolite Pathway / Metabolic

## Summary
Phosphatidylcholines (PC) are a class of phospholipids that incorporate a phosphocholine headgroup into a diacylglycerol backbone. They are the most abundant phospholipid in eukaryotic cell membranes and has both structural and signalling roles. In eukaryotes, there exist two phosphatidylcholine biosynthesis pathways: the Kennedy pathway and the methylation pathway. The Kennedy pathway begins with the direct phosphorylation of free choline into phosphocholine followed by conversion into CDP-choline and subsequently phosphatidylcholine. It is the major synthesis route in animals. The methylation pathway involves the 3 successive methylations of phosphatidylethanolamine to form phosphatidylcholine. The first reaction of the Kennedy pathway involves the cytosol-localized enzyme choline/ethanolamine kinase catalyzing the conversion of choline into phosphocholine. Second, choline-phosphate cytidylyltransferase, localized to the endoplasmic reticulum membrane, catalyzes the conversion of phosphocholine to CDP-choline. Last, choline/ethanolaminephosphotransferase catalyzes phosphatidylcholine biosynthesis from CDP-choline. It requires either magnesium or manganese ions as cofactors. A parallel Kennedy pathway forms phosphatidylethanolamine from ethanolamine - the only difference being a different enzyme, ethanolamine-phosphate cytidylyltransferase, catalyzing the second step. Phosphatidylethanolamine is also synthesized from phosphatidylserine in the mitochondrial membrane by phosphatidylserine decarboxylase. Phosphatidylethanolamine funnels into the methylation pathway in which phosphatidylethanolamine N-methyltransferase (PEMT) then catalyzes three sequential N-methylation steps to convert phosphatidylethanolamine to phosphatidylcholine. PEMT uses S-adenosyl-L-methionine as a methyl donor.

## Proteins
Phosphatidylethanolamine N-methyltransferase (PEMT, Q9UBM1); Phosphatidylserine decarboxylase proenzyme (PISD, Q9UG56); Ethanolamine-phosphate cytidylyltransferase (PCYT2, Q99447); Choline/ethanolaminephosphotransferase 1 (CEPT1, Q9Y6K0); Choline kinase alpha (CHKA, P35790); Choline-phosphate cytidylyltransferase A (PCYT1A, P49585)

## Metabolites
Adenosine diphosphate; Adenosine triphosphate; CDP-Choline; CDP-Ethanolamine; Carbon dioxide; Choline; Cytidine monophosphate; Cytidine triphosphate; DG(11M3/11D3/0:0); Ethanolamine; Hydrogen Ion; O-Phosphoethanolamine; PC(11M3/11D3); PE(11M3/11D3); PE-NMe(11M3/11D3); PE-NMe2(11M3/11D3); PS(11M3/11D3); Phosphorylcholine; Pyrophosphate; S-Adenosylhomocysteine; S-Adenosylmethionine

## Reactions and transport
1. Ethanolamine + Adenosine triphosphate => Adenosine diphosphate + Hydrogen Ion + O-Phosphoethanolamine; enzyme: Choline kinase alpha (CHKA); EC 2.7.1.82
2. Cytidine triphosphate + O-Phosphoethanolamine => CDP-Ethanolamine + Pyrophosphate; enzyme: Ethanolamine-phosphate cytidylyltransferase (PCYT2); EC 2.7.7.14
3. CDP-Ethanolamine + DG(11M3/11D3/0:0) => Cytidine monophosphate + PE(11M3/11D3); enzyme: Choline/ethanolaminephosphotransferase 1 (CEPT1)
4. PE(11M3/11D3) + S-Adenosylmethionine => PE-NMe(11M3/11D3) + S-Adenosylhomocysteine; enzyme: Phosphatidylethanolamine N-methyltransferase (PEMT)
5. PE-NMe(11M3/11D3) + S-Adenosylmethionine => S-Adenosylhomocysteine + PE-NMe2(11M3/11D3); enzyme: Phosphatidylethanolamine N-methyltransferase (PEMT); EC 2.1.1.71
6. PE-NMe2(11M3/11D3) + S-Adenosylmethionine => S-Adenosylhomocysteine + PC(11M3/11D3); enzyme: Phosphatidylethanolamine N-methyltransferase (PEMT); EC 2.1.1.71
7. Choline + Adenosine triphosphate => Adenosine diphosphate + Phosphorylcholine; enzyme: Choline kinase alpha (CHKA)
8. Cytidine triphosphate + Phosphorylcholine => CDP-Choline + Pyrophosphate; enzyme: Choline-phosphate cytidylyltransferase A (PCYT1A); EC 2.7.7.15
9. DG(11M3/11D3/0:0) + CDP-Choline => Cytidine monophosphate + Hydrogen Ion + PC(11M3/11D3); enzyme: Choline/ethanolaminephosphotransferase 1 (CEPT1)
10. PS(11M3/11D3) => PE(11M3/11D3) + Carbon dioxide; enzyme: Phosphatidylserine decarboxylase proenzyme (PISD)

## References
PMID 19915674, PMID 22791820, PMID 10893425, PMID 24387990, PMID 24387991, PMID 7918629, PMID 9083101, PMID 14702039

Pathway: Phosphatidylcholine Biosynthesis PC(11M3/11D3) (SMP0030286, PW031168)